Organism: Streptococcus pyogenes serotype M5 (strain Manfredo)

Sub-pathway: acetyl-CoA from acetate
Step 1 of 2: Acetate kinase, gene ackA (SpyM50092), UniProt A2RC62, EC 2.7.2.1
  acetate + ATP = acetyl phosphate + ADP [RHEA:11352]
  Cofactors: Mg(2+), Mn(2+)
  Location: Cytoplasm
  Function: Catalyzes the formation of acetyl phosphate from acetate and ATP. Can also catalyze the reverse reaction.
  Evidence for the pathway: by sequence model

Pathway: acetyl-CoA biosynthesis (metabolic intermediate biosynthesis) in Streptococcus pyogenes serotype M5 (strain Manfredo).
